Metribolone (part 2 of 2)
Homo sapiens, Comparative Toxicogenomics Database, MeSH D015741

- [Metribolone binds to and affects the folding of AR protein] inhibits the reaction [AR protein modified form binds to MGMT protein modified form] (PMID 28751236)
- [Metribolone binds to and affects the folding of AR protein] inhibits the reaction [AR protein modified form binds to NCOR2 protein modified form] (PMID 28751236)
- [Metribolone binds to and affects the folding of AR protein] inhibits the reaction [AR protein modified form binds to NELFB protein modified form] (PMID 28751236)
- [Metribolone binds to and affects the folding of AR protein] inhibits the reaction [AR protein modified form binds to NFKBIB protein modified form] (PMID 28751236)
- [Metribolone binds to and affects the folding of AR protein] inhibits the reaction [AR protein modified form binds to NRIP1 protein modified form] (PMID 28751236)
- [Metribolone binds to and affects the folding of AR protein] inhibits the reaction [AR protein modified form binds to PELP1 protein modified form] (PMID 28751236)
- [Metribolone binds to and affects the folding of AR protein] inhibits the reaction [AR protein modified form binds to PIAS2 protein modified form] (PMID 28751236)
- [Metribolone binds to and affects the folding of AR protein] inhibits the reaction [AR protein modified form binds to PPRC1 protein modified form] (PMID 28751236)
- [Metribolone binds to and affects the folding of AR protein] inhibits the reaction [AR protein modified form binds to PRAME protein modified form] (PMID 28751236)
- [Metribolone binds to and affects the folding of AR protein] inhibits the reaction [AR protein modified form binds to TGFB1I1 protein modified form] (PMID 28751236)
- [Metribolone binds to and affects the folding of AR protein] inhibits the reaction [AR protein modified form binds to TRIM24 protein modified form] (PMID 28751236)
- [Metribolone binds to and affects the folding of AR protein] inhibits the reaction [AR protein modified form binds to TRRAP protein modified form] (PMID 28751236)
- [Metribolone binds to and affects the folding of AR protein] inhibits the reaction [AR protein modified form binds to ZNHIT3 protein modified form] (PMID 28751236)
- [Metribolone binds to and affects the folding of AR protein] promotes the reaction [AR protein modified form binds to AR protein modified form] (PMID 28751236)
- [Metribolone binds to and affects the folding of AR protein] promotes the reaction [AR protein modified form binds to BRD8 protein modified form] (PMID 28751236)
- [Metribolone binds to and affects the folding of AR protein] promotes the reaction [AR protein modified form binds to CREBBP protein modified form] (PMID 28751236)
- [Metribolone binds to and affects the folding of AR protein] promotes the reaction [AR protein modified form binds to GSN protein modified form] (PMID 28751236)
- [Metribolone binds to and affects the folding of AR protein] promotes the reaction [AR protein modified form binds to JMJD1C protein modified form] (PMID 28751236)
- [Metribolone binds to and affects the folding of AR protein] promotes the reaction [AR protein modified form binds to LCOR protein modified form] (PMID 28751236)
- [Metribolone binds to and affects the folding of AR protein] promotes the reaction [AR protein modified form binds to MED1 protein modified form] (PMID 28751236)
- [Metribolone binds to and affects the folding of AR protein] promotes the reaction [AR protein modified form binds to NCOA1 protein modified form] (PMID 28751236)
- [Metribolone binds to and affects the folding of AR protein] promotes the reaction [AR protein modified form binds to NCOA2 protein modified form] (PMID 28751236)
- [Metribolone binds to and affects the folding of AR protein] promotes the reaction [AR protein modified form binds to NCOA6 protein modified form] (PMID 28751236)
- [Metribolone binds to and affects the folding of AR protein] promotes the reaction [AR protein modified form binds to NR0B1 protein modified form] (PMID 28751236)
- [Metribolone binds to and affects the folding of AR protein] promotes the reaction [AR protein modified form binds to PPARGC1A protein modified form] (PMID 28751236)
- [Metribolone binds to and affects the folding of AR protein] promotes the reaction [AR protein modified form binds to PRDM2 protein modified form] (PMID 28751236)
- [Metribolone binds to and affects the folding of AR protein] promotes the reaction [AR protein modified form binds to RBL2 protein modified form] (PMID 28751236)
- [Metribolone binds to and affects the folding of AR protein] promotes the reaction [AR protein modified form binds to RELA protein modified form] (PMID 28751236)
- [Metribolone binds to and affects the folding of AR protein] promotes the reaction [AR protein modified form binds to SLC30A9 protein modified form] (PMID 28751236)
- Metribolone binds to and results in increased activity of AR protein (PMID 10771140, 12730620, 15336702)
- [Metribolone binds to and results in increased activity of AR protein] which results in increased expression of KLK3 protein (PMID 15336702)
- Metribolone inhibits the reaction [CREBBP protein results in increased activity of AR protein] (PMID 11981028)
- Metribolone inhibits the reaction [NCOA1 protein results in increased activity of AR protein] (PMID 11981028)
- Metribolone inhibits the reaction [NCOA3 protein results in increased activity of AR protein] (PMID 11981028)
- Metribolone promotes the reaction [AR protein binds to ATR promoter] (PMID 19318562)
- Metribolone promotes the reaction [AR protein binds to CLU enhancer] (PMID 17148459)
- Metribolone promotes the reaction [AR protein binds to GSTE1 promoter] (PMID 19318562)
- Metribolone promotes the reaction [AR protein binds to IGFBP3 promoter] (PMID 16825320)
- Metribolone promotes the reaction [AR protein binds to KLK3 enhancer] (PMID 16603237, 17148459, 23704919)
- Metribolone promotes the reaction [AR protein binds to KLK3 promoter] (PMID 19131511, 19318562, 25682698)
- Metribolone promotes the reaction [AR protein binds to NKX3-1 enhancer] (PMID 16603237)
- Metribolone promotes the reaction [AR protein binds to NKX3-1 promoter] (PMID 19318562)
- Metribolone results in increased folding of and results in increased stability of AR protein (PMID 18922931)
- Metribolone results in increased localization of and results in increased activity of AR protein (PMID 11981028)
- Mifepristone inhibits the reaction [Metribolone binds to and results in increased activity of AR protein] (PMID 15589981)
- Mifepristone inhibits the reaction [Metribolone results in increased activity of AR protein] (PMID 18324785)
- Mifepristone inhibits the reaction [Metribolone results in increased activity of AR protein mutant form] (PMID 11956172)
- nilutamide inhibits the reaction [Metribolone results in increased activity of AR protein] (PMID 18324785)
- Nitrobenzenes inhibits the reaction [Metribolone results in increased activity of AR protein] (PMID 18324785)
- nitrofen inhibits the reaction [Metribolone results in increased activity of AR protein] (PMID 18324785)
- nonylphenol inhibits the reaction [Metribolone results in increased activity of AR protein] (PMID 29427707)
- nootkatone inhibits the reaction [Metribolone results in increased activity of AR protein] (PMID 18324785)
- o,p'-DDT inhibits the reaction [Metribolone results in increased activity of AR protein] (PMID 18324785)
- PA2G4 protein inhibits the reaction [Cyproterone Acetate promotes the reaction [Metribolone results in increased expression of AR mRNA]] (PMID 15994225)
- PA2G4 protein inhibits the reaction [Metribolone results in increased expression of AR mRNA] (PMID 15994225)
- pentabrominated diphenyl ether 100 inhibits the reaction [Metribolone results in increased activity of AR protein] (PMID 18324785)
- Pesticides inhibits the reaction [Metribolone results in increased activity of AR protein] (PMID 18324785)
- Plasticizers inhibits the reaction [Metribolone results in increased activity of AR protein] (PMID 18324785)
- Pregnadienes analog inhibits the reaction [Metribolone binds to AR protein] (PMID 11118046)
- prochloraz inhibits the reaction [Metribolone results in increased activity of AR protein] (PMID 18324785)
- procymidone inhibits the reaction [Metribolone binds to and results in increased activity of AR protein] (PMID 15589981)
- procymidone inhibits the reaction [Metribolone binds to AR protein] (PMID 10188193)
- procymidone inhibits the reaction [Metribolone results in increased activity of AR protein] (PMID 10053169, 18324785)
- Proflavine inhibits the reaction [Metribolone results in increased activity of AR protein] (PMID 30818834)
- Progesterone inhibits the reaction [Metribolone results in increased activity of AR protein] (PMID 18324785)
- propiconazole inhibits the reaction [Metribolone binds to and results in increased activity of AR protein] (PMID 23871939)
- propiconazole inhibits the reaction [Metribolone results in increased activity of AR protein] (PMID 18324785)
- pyrene inhibits the reaction [Metribolone results in increased activity of AR protein] (PMID 18324785)
- pyridaben inhibits the reaction [Metribolone results in increased activity of AR protein] (PMID 30818834)
- retene inhibits the reaction [Metribolone results in increased activity of AR protein] (PMID 18324785)
- ronnel inhibits the reaction [Metribolone results in increased activity of AR protein] (PMID 18324785)
- Spironolactone inhibits the reaction [Metribolone binds to and results in increased activity of AR protein] (PMID 15589981)
- Spironolactone inhibits the reaction [Metribolone results in increased activity of AR protein] (PMID 10053169, 18324785)
- ST 1481 inhibits the reaction [Metribolone results in increased activity of AR protein] (PMID 30818834)
- tebuconazole inhibits the reaction [Metribolone results in increased activity of AR protein] (PMID 18324785)
- tetrabromobisphenol A inhibits the reaction [Metribolone results in increased activity of AR protein] (PMID 18324785)
- Topotecan inhibits the reaction [Metribolone results in increased activity of AR protein] (PMID 30818834)
- Toxaphene inhibits the reaction [Metribolone results in increased activity of AR protein] (PMID 18324785)
- Trenbolone Acetate inhibits the reaction [Metribolone results in increased activity of AR protein] (PMID 18324785)
- triadimefon inhibits the reaction [Metribolone results in increased activity of AR protein] (PMID 18324785)
- Triclosan inhibits the reaction [Metribolone results in increased activity of AR protein] (PMID 18324785, 29427707)
- trifloxystrobin inhibits the reaction [Metribolone results in increased activity of AR protein] (PMID 30818834)
- tris(1,3-dichloro-2-propyl)phosphate affects the reaction [Metribolone affects the localization of AR protein] (PMID 26709203)
- tris(1,3-dichloro-2-propyl)phosphate inhibits the reaction [Metribolone results in increased expression of AR protein] (PMID 26709203)
- trityl chloride inhibits the reaction [Metribolone results in increased activity of AR protein] (PMID 18324785)
- Vehicle Emissions analog inhibits the reaction [Metribolone binds to AR protein] (PMID 16916032)
- [vinclozolin binds to and results in decreased activity of AR protein] inhibits the reaction [Metribolone binds to AR protein] (PMID 19564212)
- vinclozolin inhibits the reaction [Metribolone results in increased activity of AR protein] (PMID 10053169, 15084347, 18324785)
- vinclozolin metabolite inhibits the reaction [Metribolone results in increased activity of AR protein] (PMID 10053169, 18324785)
- Zearalenone inhibits the reaction [Metribolone results in increased activity of AR protein] (PMID 18324785)
- CXCL8 mRNA affects the reaction [Metribolone results in increased expression of ARG1 protein] (PMID 20711410)
- CXCL8 mRNA affects the reaction [Metribolone results in increased expression of ARG2 protein] (PMID 20711410)
- ATM mutant form inhibits the reaction [Metribolone results in increased expression of H2AX protein] (PMID 23272087)
- [ATM mutant form inhibits the reaction [Metribolone results in increased expression of H2AX protein]] which results in increased expression of ERG mRNA (PMID 23272087)
- Metribolone promotes the reaction [NDRG1 protein binds to ATP1A1 protein] (PMID 17220478)
- ATR mutant form inhibits the reaction [Metribolone results in increased expression of H2AX protein] (PMID 23272087)
- Metribolone promotes the reaction [UXT protein binds to ATR promoter] (PMID 19318562)
- Metribolone results in increased expression of and results in increased secretion of B2M protein (PMID 17404077)
- Resveratrol inhibits the reaction [Metribolone results in increased expression of B2M mRNA] (PMID 18586690)
- UXT protein affects the reaction [Metribolone results in increased expression of BRIP1 mRNA] (PMID 19318562)
- Metribolone promotes the reaction [NDRG1 protein binds to CANX protein] (PMID 17220478)
- [Curcumin co-treated with Metribolone] results in increased phosphorylation of CHEK2 protein (PMID 21134073)
- Metribolone promotes the reaction [NDRG1 protein binds to CLTC protein] (PMID 17220478)
- bicalutamide inhibits the reaction [Metribolone results in increased expression of CLU mRNA] (PMID 17148459)
- bicalutamide inhibits the reaction [Metribolone results in increased expression of CLU protein] (PMID 17148459, 17325745)
- Metribolone promotes the reaction [NDRG1 protein binds to CNDP2 protein] (PMID 17220478)
- Metribolone promotes the reaction [NDRG1 protein binds to COPB2 protein] (PMID 17220478)
- bicalutamide inhibits the reaction [Metribolone results in decreased expression of CREBBP protein] (PMID 15378487)
- Metribolone promotes the reaction [NDRG1 protein binds to CTNNB1 protein] (PMID 17220478)
- Dapsone analog inhibits the reaction [Metribolone results in increased expression of CXCR4 mRNA] (PMID 21440447)
- Metribolone promotes the reaction [NDRG1 protein binds to DARS1 protein] (PMID 17220478)
- Metribolone promotes the reaction [NDRG1 protein binds to DDX1 protein] (PMID 17220478)
- Metribolone promotes the reaction [NDRG1 protein binds to DDX5 protein] (PMID 17220478)
- Metribolone promotes the reaction [NDRG1 protein binds to DLST protein] (PMID 17220478)
- Metribolone promotes the reaction [NDRG1 protein binds to EEF1G protein] (PMID 17220478)
- Metribolone promotes the reaction [NDRG1 protein binds to EEF2 protein] (PMID 17220478)
- Metribolone promotes the reaction [NDRG1 protein binds to EIF2S3 protein] (PMID 17220478)
- Metribolone promotes the reaction [NDRG1 protein binds to EIF3E protein] (PMID 17220478)
- Dapsone analog inhibits the reaction [Metribolone results in increased expression of ELK4 mRNA] (PMID 21440447)
- Metribolone promotes the reaction [NDRG1 protein binds to EWSR1 protein] (PMID 17220478)
- bicalutamide inhibits the reaction [Metribolone results in increased expression of EZR mRNA] (PMID 16873375)
- bicalutamide inhibits the reaction [Metribolone results in increased phosphorylation of EZR protein] (PMID 16873375)
- Metribolone promotes the reaction [EZR protein binds to PRKCA protein] (PMID 16873375)
- PRKCA protein affects the reaction [Metribolone results in increased phosphorylation of EZR protein] (PMID 16873375)
- Metribolone promotes the reaction [NDRG1 protein binds to FASN protein] (PMID 17220478)
- Dapsone analog inhibits the reaction [Metribolone results in increased expression of FKBP5 mRNA] (PMID 21440447)
- 1,2-dibromo-4-(1,2-dibromoethyl)cyclohexane analog inhibits the reaction [Metribolone results in decreased expression of FOLH1 mRNA] (PMID 26729308)
- DDT inhibits the reaction [Metribolone results in decreased expression of FOLH1 mRNA] (PMID 25682698)
- DDT inhibits the reaction [Metribolone results in decreased expression of FOLH1 protein] (PMID 25682698)
- Dichlorodiphenyl Dichloroethylene inhibits the reaction [Metribolone results in decreased expression of FOLH1 mRNA] (PMID 25682698)
- [Metribolone co-treated with tris(1,3-dichloro-2-propyl)phosphate] affects the expression of FOLH1 mRNA (PMID 26709203)
- [Metribolone co-treated with tris(1,3-dichloro-2-propyl)phosphate] affects the expression of FOLH1 protein (PMID 26709203)
- Dapsone analog inhibits the reaction [Metribolone results in increased expression of GREB1 mRNA] (PMID 21440447)
- Metribolone promotes the reaction [UXT protein binds to GSTE1 promoter] (PMID 19318562)
- [Curcumin co-treated with Metribolone] results in increased phosphorylation of H2AX protein (PMID 21134073)
- Metribolone promotes the reaction [NDRG1 protein binds to HNRNPF protein] (PMID 17220478)
- Metribolone promotes the reaction [NDRG1 protein binds to HNRNPH1 protein] (PMID 17220478)
- Metribolone promotes the reaction [NDRG1 protein binds to HNRNPU protein] (PMID 17220478)
- Metribolone promotes the reaction [NDRG1 protein binds to HSD17B4 protein] (PMID 17220478)
- Metribolone promotes the reaction [NDRG1 protein binds to HSP90AA1 protein] (PMID 17220478)
- Metribolone promotes the reaction [NDRG1 protein binds to HSPA5 protein] (PMID 17220478)
- DDT affects the reaction [Metribolone results in increased expression of IGF1 mRNA] (PMID 25682698)
- Dichlorodiphenyl Dichloroethylene inhibits the reaction [Metribolone results in increased expression of IGF1 mRNA] (PMID 25682698)
- [Metribolone co-treated with tris(1,3-dichloro-2-propyl)phosphate] results in decreased expression of IGF1 mRNA (PMID 26709203)
- Dapsone analog inhibits the reaction [Metribolone results in increased expression of IGF1R mRNA] (PMID 21440447)
- Resveratrol inhibits the reaction [Metribolone results in increased expression of IGF1R mRNA] (PMID 18586690)
- [Calcitriol co-treated with Metribolone] results in increased expression of IGFBP3 mRNA (PMID 16825320)
- Metribolone promotes the reaction [NDRG1 protein binds to ILF3 protein] (PMID 17220478)
- Metribolone results in decreased expression of [ITGA2 protein binds to ITGB1 protein] (PMID 17541959)
- Metribolone promotes the reaction [KDM3A protein binds to KLK3 enhancer] (PMID 16603237)
- Metribolone promotes the reaction [KDM3A protein binds to NKX3-1 enhancer] (PMID 16603237)
- Metribolone promotes the reaction [NDRG1 protein binds to KIF5B protein] (PMID 17220478)
- 1,2-dibromo-4-(1,2-dibromoethyl)cyclohexane analog affects the reaction [Metribolone results in increased secretion of KLK3 protein] (PMID 26729308)
- [1,2-dibromo-4-(1,2-dibromoethyl)cyclohexane analog co-treated with Metribolone] affects the expression of KLK3 mRNA (PMID 26729308)
- Arsenic Trioxide inhibits the reaction [Metribolone promotes the reaction [NCOA2 protein binds to KLK3 promoter]] (PMID 19131511)
- Curcumin inhibits the reaction [Metribolone results in increased expression of KLK3 mRNA] (PMID 18676361)
- Curcumin inhibits the reaction [Metribolone results in increased expression of KLK3 protein] (PMID 18676361)
- DDT inhibits the reaction [Metribolone results in increased expression of KLK3 mRNA] (PMID 25682698)
- DDT inhibits the reaction [Metribolone results in increased expression of KLK3 protein] (PMID 25682698)
- Dichlorodiphenyl Dichloroethylene inhibits the reaction [Metribolone results in increased expression of KLK3 mRNA] (PMID 25682698)
- Dichlorodiphenyl Dichloroethylene inhibits the reaction [Metribolone results in increased expression of KLK3 protein] (PMID 25682698)
- Metribolone affects the reaction [1,2-dibromo-4-(1,2-dibromoethyl)cyclohexane analog results in increased expression of KLK3 mRNA] (PMID 26729308)
- [Metribolone co-treated with tris(1,3-dichloro-2-propyl)phosphate] results in decreased expression of KLK3 mRNA (PMID 26709203)
- Metribolone promotes the reaction [NCOA2 protein binds to KLK3 promoter] (PMID 19131511)
- Metribolone promotes the reaction [UXT protein binds to KLK3 promoter] (PMID 19318562)
- Metribolone results in increased expression of and results in increased secretion of KLK3 protein (PMID 17404077)
- Resveratrol inhibits the reaction [Metribolone results in increased expression of KLK3 mRNA] (PMID 18586690)
- Resveratrol inhibits the reaction [Metribolone results in increased expression of KLK3 protein] (PMID 18586690)
- Sodium Selenite inhibits the reaction [Metribolone results in increased expression of KLK3 protein] (PMID 16928829)
- tris(1,3-dichloro-2-propyl)phosphate inhibits the reaction [Metribolone results in increased expression of KLK3 mRNA] (PMID 26709203)
- tris(1,3-dichloro-2-propyl)phosphate inhibits the reaction [Metribolone results in increased expression of KLK3 protein] (PMID 26709203)
- UXT protein affects the reaction [Metribolone results in increased expression of KLK3 mRNA] (PMID 19318562)
- Metribolone promotes the reaction [NDRG1 protein binds to LDHA protein] (PMID 17220478)
- Dapsone analog inhibits the reaction [Metribolone results in increased expression of MAF mRNA] (PMID 21440447)
- Dapsone analog inhibits the reaction [Metribolone results in increased expression of MAK mRNA] (PMID 21440447)
- Metribolone promotes the reaction [NDRG1 protein binds to MAOA protein] (PMID 17220478)
- MIR204 mRNA inhibits the reaction [Metribolone results in increased expression of XRN1 protein] (PMID 25797256)
- Metribolone promotes the reaction [NDRG1 protein binds to MME protein] (PMID 17220478)
- Metribolone inhibits the reaction [Tetradecanoylphorbol Acetate results in increased expression of MMP1 mRNA] (PMID 8798622)
- bicalutamide inhibits the reaction [Metribolone results in increased expression of MMP2 mRNA] (PMID 16888681)
- Metribolone inhibits the reaction [Tetradecanoylphorbol Acetate results in increased expression of MMP3 mRNA] (PMID 8798622)
- Metribolone promotes the reaction [NDRG1 protein binds to NCL protein] (PMID 17220478)
- Metribolone promotes the reaction [NDRG1 protein binds to NDRG1 protein] (PMID 17220478)
- Metribolone promotes the reaction [NDRG1 protein binds to PABPC1 protein] (PMID 17220478)
- Metribolone promotes the reaction [NDRG1 protein binds to PKM protein] (PMID 17220478)
- Metribolone promotes the reaction [NDRG1 protein binds to PPP2R2A protein] (PMID 17220478)
- Metribolone promotes the reaction [NDRG1 protein binds to PSMC2 protein] (PMID 17220478)
- Metribolone promotes the reaction [NDRG1 protein binds to PSMD2 protein] (PMID 17220478)
- Metribolone promotes the reaction [NDRG1 protein binds to RPL24 protein] (PMID 17220478)
- Metribolone promotes the reaction [NDRG1 protein binds to RPL3 protein] (PMID 17220478)
- Metribolone promotes the reaction [NDRG1 protein binds to RPL4 protein] (PMID 17220478)
- Metribolone promotes the reaction [NDRG1 protein binds to RPN2 protein] (PMID 17220478)
- Metribolone promotes the reaction [NDRG1 protein binds to RPS16 protein] (PMID 17220478)
- Metribolone promotes the reaction [NDRG1 protein binds to RPS20 protein] (PMID 17220478)
- Metribolone promotes the reaction [NDRG1 protein binds to RPS26 protein] (PMID 17220478)
- Metribolone promotes the reaction [NDRG1 protein binds to RPS3 protein] (PMID 17220478)
- Metribolone promotes the reaction [NDRG1 protein binds to RPS6 protein] (PMID 17220478)
- Metribolone promotes the reaction [NDRG1 protein binds to RPS8 protein] (PMID 17220478)
- Metribolone promotes the reaction [NDRG1 protein binds to RPS9 protein] (PMID 17220478)
- Metribolone promotes the reaction [NDRG1 protein binds to RUVBL2 protein] (PMID 17220478)
- Metribolone promotes the reaction [NDRG1 protein binds to SEC23A protein] (PMID 17220478)
- Metribolone promotes the reaction [NDRG1 protein binds to SHMT2 protein] (PMID 17220478)
- Metribolone promotes the reaction [NDRG1 protein binds to SLC25A6 protein] (PMID 17220478)
- Metribolone promotes the reaction [NDRG1 protein binds to TARS1 protein] (PMID 17220478)
- Metribolone promotes the reaction [NDRG1 protein binds to TLE3 protein] (PMID 17220478)
- Metribolone promotes the reaction [NDRG1 protein binds to UPF1 protein] (PMID 17220478)
- Metribolone promotes the reaction [NDRG1 protein binds to VCP protein] (PMID 17220478)
- Metribolone promotes the reaction [NDRG1 protein binds to XRCC6 protein] (PMID 17220478)
- bicalutamide inhibits the reaction [Metribolone results in increased expression of NKX3-1 mRNA] (PMID 11751618)
- Dapsone analog inhibits the reaction [Metribolone results in increased expression of NKX3-1 mRNA] (PMID 21440447)
- Metribolone promotes the reaction [UXT protein binds to NKX3-1 promoter] (PMID 19318562)
- TP53 protein inhibits the reaction [Metribolone results in increased expression of NKX3-1 mRNA] (PMID 17202838)
- UXT protein affects the reaction [Metribolone results in increased expression of NKX3-1 mRNA] (PMID 19318562)
- Metribolone binds to and results in decreased activity of NR3C2 protein (PMID 17105867)
- Metribolone inhibits the reaction [Aldosterone results in increased activity of NR3C2 protein] (PMID 17105867)
- Dapsone analog inhibits the reaction [Metribolone results in increased expression of NR4A1 mRNA] (PMID 21440447)
- Dapsone analog inhibits the reaction [Metribolone results in increased expression of PER1 mRNA] (PMID 21440447)
- PTEN protein results in decreased susceptibility to Metribolone (PMID 16637073)
- Resveratrol inhibits the reaction [Metribolone results in increased expression of SELENOP mRNA] (PMID 18586690)
- [Metribolone results in increased expression of SLC31A1 protein] which results in increased import of Copper (PMID 25320179)
- Resveratrol inhibits the reaction [Metribolone results in increased expression of STK39 mRNA] (PMID 18586690)
- Letrozole inhibits the reaction [Metribolone results in increased activity of TERT protein] (PMID 19561322)
- Metribolone inhibits the reaction [Estradiol results in increased activity of TERT protein] (PMID 19561322)
- Tamoxifen inhibits the reaction [Metribolone results in increased activity of TERT protein] (PMID 19561322)
- Dapsone analog inhibits the reaction [Metribolone results in increased expression of TMPRSS2 mRNA] (PMID 21440447)
- [Curcumin co-treated with Metribolone] results in increased phosphorylation of TP53 protein (PMID 21134073)
- UXT protein affects the susceptibility to Metribolone (PMID 19318562)

Effects on cell and tissue processes:
- Metribolone results in increased cell population proliferation, in Prostate, Cell Line, Tumor (PMID 17044078)
- Metribolone results in increased lipid biosynthetic process, in Prostate, Cell Line, Tumor (PMID 25294820)
- Silybin inhibits the reaction [Metribolone results in increased lipid biosynthetic process], in Prostate, Cell Line, Tumor (PMID 25294820)
- 6-(3-(4-cyano-3-trifluoromethylphenyl)-5,5-dimethyl-4-oxo-2-thioxoimidazolidin-1-yl)pyridine-2-sulfonic acid amide inhibits the reaction [Metribolone results in increased positive regulation of cell population proliferation], in Prostate, Cell Line, Tumor (PMID 21308717)
- bicalutamide inhibits the reaction [Metribolone results in increased positive regulation of cell population proliferation], in Prostate, Cell Line, Tumor (PMID 21308717)
- CH4933468 inhibits the reaction [Metribolone results in increased positive regulation of cell population proliferation], in Prostate, Cell Line, Tumor (PMID 21308717)
- CH 5138514 inhibits the reaction [Metribolone results in increased positive regulation of cell population proliferation], in Prostate, Cell Line, Tumor (PMID 21308717)
- CH 5166623 inhibits the reaction [Metribolone results in increased positive regulation of cell population proliferation], in Prostate, Cell Line, Tumor (PMID 21308717)
- Metribolone results in increased positive regulation of cell population proliferation, in Prostate, Cell Line, Tumor (PMID 21308717)
